yjhIHG
Escherichia coli K-12 MG1655, RegulonDB 14.5

Location: 4522127-4525803, reverse strand
Promoter sequences: the transcription start is the capital letter

Genes in order:
1. yjhI (b4299): KpLE2 phage-like element; putative DNA-binding transcriptional regulator YjhI
2. yjhH (b4298): KpLE2 phage-like element; putative 2-dehydro-3-deoxy-D-pentonate aldolase
3. yjhG (b4297): KpLE2 phage-like element; D-xylonate dehydratase

Transcription units:
- yjhI, yjhH, yjhG, from promoter yjhIp (sigma32), start -85 from yjhI, sequence taaatgtggctgttctggattcattattcaaagtgtgtacaagatcacatttaatcacatCattacggttcagcatgctga; activated by CRP-cyclic-AMP. Weak evidence, PMID 31482281.
